Target: PDLIM7
Organism: Homo sapiens
Identifier: Q9NR12
Protein name: PDZ and LIM domain protein 7

Regulation collected from pathway and interaction resources:
1. PAK5 (Serine/threonine-protein kinase PAK 5) acts on PDLIM7 [HPRD, PhosphoPoint, SPIKE; PMID 16189514, 16713569]
2. PRKCA (Protein kinase C alpha type) acts on PDLIM7 [HPRD, PhosphoPoint, SPIKE; PMID 8940095, 16713569]
3. PRKCB (Protein kinase C beta type) acts on PDLIM7 [HPRD, PhosphoPoint, SPIKE; PMID 8940095, 16713569]
4. PRKCZ (Protein kinase C zeta type) acts on PDLIM7 [HPRD, PhosphoPoint, SPIKE; PMID 8940095, 16713569]
5. PRKD2 (Serine/threonine-protein kinase D2) acts on PDLIM7 [PhosphoPoint, SPIKE; PMID 15231748, 16713569]
6. RET (Proto-oncogene tyrosine-protein kinase receptor Ret) acts on PDLIM7 [BioGRID, HPRD, PhosphoPoint; PMID 12176011]
7. ATF1 (Cyclic AMP-dependent transcription factor ATF-1) induces transcription of PDLIM7 [ExTRI, NTNU.Curated; PMID 20053736, 9445037]
8. MAX (Protein max) represses transcription of PDLIM7 [ExTRI, NTNU.Curated; PMID 10074148, 17546492]
9. CEBPZ (CCAAT/enhancer-binding protein zeta) induces transcription of PDLIM7 [NTNU.Curated; PMID 9420275]
10. CREB1 (Cyclic AMP-responsive element-binding protein 1) induces transcription of PDLIM7 [ExTRI, NTNU.Curated; PMID 9445037]
11. IRF5 (Interferon regulatory factor 5) represses transcription of PDLIM7 [ExTRI, TRRUST, DoRothEA confidence D; PMID 16140744]
12. MXD1 (Max dimerization protein 1) represses transcription of PDLIM7 [NTNU.Curated; PMID 10074148]
13. RELA (Transcription factor p65) induces transcription of PDLIM7 [ExTRI, NTNU.Curated; PMID 19279104]
14. USF1 (Upstream stimulatory factor 1) induces transcription of PDLIM7 [NTNU.Curated; PMID 10074148]
15. USF2 (Upstream stimulatory factor 2) induces transcription of PDLIM7 [ExTRI, NTNU.Curated; PMID 10074148]
16. hsa-miR-17-5p targets the mRNA of PDLIM7 [miRTarBase; PMID 24257599]
17. Binding partners, no direction known: BAG3 [HINT, HuRI, IntAct; PMID 33961781, 32296183]; BSG [HPRD, SPIKE; PMID 16189514, 16713569]; CCDC185 [HPRD, SPIKE; PMID 16189514]; ENKD1 [HPRD, HuRI, IntAct; PMID 16189514, 32296183]; GEM [HPRD, HuRI, IntAct, SPIKE; PMID 16189514, 31515488, 32296183, 16713569]; GFAP [HPRD, SPIKE; PMID 16189514, 16713569]; PCBP1 [HPRD, SPIKE; PMID 16713569]; PSMF1 [HPRD, SPIKE; PMID 16189514, 16713569]; SPP1 [HPRD, SPIKE; PMID 16189514, 16713569]; TPM2 [HPRD, SPIKE; PMID 10359609, 16713569]; TSG101 [HuRI, IntAct; PMID 25416956, 32296183]; UBE2I [HPRD, SPIKE; PMID 16189514, 16713569]; UBQLN4 [HPRD, Lit-BM-17, SPIKE; PMID 16713569]; WWP2 [HPRD, IntAct, SPIKE; PMID 16189514, 25416956, 29892012, 31515488, 16713569]; ZMYND11 [BioGRID, HINT, Lit-BM-17, SPIKE; PMID 19379743, 16382137, 20732415]; ZNF165 [HPRD, SPIKE; PMID 16189514, 16713569]

Intercellular roles and location: intracellular